Pathogenic Escherichia coli infection
Bos taurus pathway, WikiPathways WP3157
This pathway was inferred from Homo sapiens pathway WP2272 with a 61.0% conversion rate.
Classified as: pathogenic Escherichia coli infection pathway

Sources: KEGG

Interactions (the order is not curated; it follows the arrows of the diagram):
1. Pedestal formation -> Cytoskeleton rearrangement (dashed line)
2. StxA -> Intestinal tract Kidney ....... Inhibition of protein synthesis (dashed line)
3. Bfp -> Phosphatidylethanolamine (PCrel;53;22)
4. Flagellin -> TLR5
5. TLR5 -> Toll-like receptor signaling pathway (dashed line)
6. Toll-like receptor signaling pathway -> Inflammation (dashed line)
7. LPS -> CD14
8. CD14 -> TLR4 (dashed line; PPrel;2;9; activation; -->)
9. TLR4 -> Toll-like receptor signaling pathway (dashed line)
10. EspG is linked to hsa:10376 hsa:112714 hsa:113457 hsa:51807 hsa:7277 hsa:7278 hsa:7846 hsa:79861 hsa:84790 (TUBA8, TUBA4A, TUBA3C, TUBA1C, TUBA3E, TUBA1A, TUBA3D, TUBA1B, TUBAL3) (PPrel;14;15; binding/association; ---)
11. EspG is linked to hsa:10381 hsa:10382 hsa:10383 hsa:203068 hsa:347688 hsa:347733 hsa:56604 hsa:7280 hsa:81027 hsa:84617 (TUBB6, TUBB8, TUBB3, TUBB2B, TUBB4B, TUBB4A, TUBB4Q, TUBB1, TUBB5) (PPrel;14;47; binding/association; ---)
12. hsa:10376 hsa:112714 hsa:113457 hsa:51807 hsa:7277 hsa:7278 hsa:7846 hsa:79861 hsa:84790 (TUBA8, TUBA4A, TUBA3C, TUBA1C, TUBA3E, TUBA1A, TUBA3D, TUBA1B, TUBAL3) -> ARHGEF2 (dashed line; PPrel;15;42; activation; -->)
13. ARHGEF2 -> RHOA (dashed line; PPrel;42;44; activation; -->)
14. RHOA -> hsa:6093 hsa:9475 (ROCK1, ROCK2) (dashed line; PPrel;44;28; activation; -->)
15. hsa:6093 hsa:9475 (ROCK1, ROCK2) -> Regulation of actin cytoskeleton (dashed line)
16. Regulation of actin cytoskeleton -> Stress fiber formation (dashed line)
17. Stress fiber formation -> Cytoskeleton rearrangement (dashed line)
18. hsa:10381 hsa:10382 hsa:10383 hsa:203068 hsa:347688 hsa:347733 hsa:56604 hsa:7280 hsa:81027 hsa:84617 (TUBB6, TUBB8, TUBB3, TUBB2B, TUBB4B, TUBB4A, TUBB4Q, TUBB1, TUBB5) -> ARHGEF2 (dashed line; PPrel;47;42; activation; -->)
19. EspG2 is linked to hsa:10376 hsa:112714 hsa:113457 hsa:51807 hsa:7277 hsa:7278 hsa:7846 hsa:79861 hsa:84790 (TUBA8, TUBA4A, TUBA3C, TUBA1C, TUBA3E, TUBA1A, TUBA3D, TUBA1B, TUBAL3) (PPrel;52;15; binding/association; ---)
20. EspG2 is linked to hsa:10381 hsa:10382 hsa:10383 hsa:203068 hsa:347688 hsa:347733 hsa:56604 hsa:7280 hsa:81027 hsa:84617 (TUBB6, TUBB8, TUBB3, TUBB2B, TUBB4B, TUBB4A, TUBB4Q, TUBB1, TUBB5) (PPrel;52;47; binding/association; ---)
21. Type III protein secretion system -> (EspG, EspG2)
22. Type III protein secretion system -> Tir
23. Type III protein secretion system -> EspH
24. Type III protein secretion system -> (EspF, Map)
25. Type III protein secretion system -> EspFU
26. Tir -> EspFU (dashed line; PPrel;12;38; activation; -->)
27. Tir is linked to Eae (PPrel;12;13; binding/association; ---)
28. Tir -| CDC42 (PPrel;12;32; inhibition; --|)
29. EspFU -> hsa:7454 hsa:8976 (WASL, WAS) (dashed line; PPrel;38;37; activation; -->)
30. hsa:7454 hsa:8976 (WASL, WAS) -> hsa:10092 hsa:10093 hsa:10094 hsa:10095 hsa:10109 hsa:10552 hsa:653888 hsa:81873 (ARPC5, actin-related protein 2/3 complex subunit 1B-like, ARPC1A, ARPC4, ARPC3, ARPC5L, ARPC2, ARPC1B) (dashed line; PPrel;37;54; activation; -->)
31. hsa:10092 hsa:10093 hsa:10094 hsa:10095 hsa:10109 hsa:10552 hsa:653888 hsa:81873 (ARPC5, actin-related protein 2/3 complex subunit 1B-like, ARPC1A, ARPC4, ARPC3, ARPC5L, ARPC2, ARPC1B) -> hsa:60 hsa:71 (ACTG1, ACTB) (dashed line; PPrel;54;55; activation; -->)
32. Eae is linked to NCL (NUCLEOLIN) (PPrel;13;45; binding/association; ---)
33. Eae -> Map (dashed line; PPrel;13;24; activation; -->)
34. Eae -> EspF (dashed line; PPrel;13;33; activation; -->)
35. Map -> CDC42 + Filipodium formation (dashed line; PPrel;24;32; activation; -->)
36. CDC42 -> Regulation of actin cytoskeleton (dashed line)
37. EspF is linked to (KRT18, YWHAZ)
38. (KRT18, YWHAZ) -> Alterations in the IF network architecture (dashed line)
39. Alterations in the IF network architecture -> Cytoskeleton rearrangement (dashed line)
40. EspH -| CDC42 + Retraction of filopodium (PPrel;29;32; inhibition; --|)
41. (EspF, Map) -> Apoptosis (dashed line)
42. EspFU -> (OCLN, EZR, CLDN1) (dashed line; PPrel;16;31; activation; -->)
43. (OCLN, EZR, CLDN1) -> Redistribution (dashed line)
44. Redistribution -> Disruption of tight junctions (dashed line)
45. hsa:25 hsa:2534 (ABL1, FYN) -> Tir
46. Retraction of filopodium -> Cytoskeleton rearrangement (dashed line)
47. Filipodium formation -> Cytoskeleton rearrangement (dashed line)
48. outer membrane protein -> (OCLN, EZR, CLDN1) (dashed line)
49. outer membrane protein -> PRKCA (dashed line)
50. PRKCA is linked to E-CADHERIN (CDH1)
51. E-CADHERIN (CDH1) is required for CTNNB1
52. CTNNB1 -> Disruption of adherens junctions (dashed line)

Also drawn, without a connecting line: hsa:2017 hsa:3059 (CTTN, HCLS1); Flagellar assembly; hsa:4690 hsa:8440 (NCK1, NCK2); hsa:10381 hsa:10382 hsa:10383 hsa:203068 hsa:347688 hsa:347733 hsa:56604 hsa:7280 hsa:81027 hsa:84617 (TUBB6, TUBB1, TUBB4Q, TUBB8, TUBB2B, TUBB4A, TUBB4B, TUBB5, TUBB3); StxB; MD2 (LY96); Tir; EspG; EspF; Map; EspH; EspG2; NleA; NleH; EspFU; ITGB1; YWHAQ; Tight junction; Adherens junction

Genes and proteins (51): TUBB6, KRT18, ARHGEF2, ARPC5, OCLN, TUBA8, EZR, ABL1, ITGB1, TUBB3, WASL, TUBB2B, FYN, CDC42, TUBB4B, TUBA4A, TUBB4A, TUBA1C, ACTG1, TLR5, TUBA3E, PRKCA, TUBA1A, YWHAZ, ACTB, CLDN1, LY96, CTTN, NUCLEOLIN, WAS, HCLS1, ROCK1, TUBA1B, ARPC1A, ARPC4, CTNNB1, ARPC3, RHOA, TUBAL3, ARPC5L, ROCK2, TUBB1, ARPC2, CD14, TUBB, CDH1, NCK1, NCK2, YWHAQ, TLR4, ARPC1B

Metabolites: Phosphatidylethanolamine

Diagram labels: Pathogen: Enteropathogenic escherichia coli (EPEC) Enterohermorrhagic escherichia coli (EHEC); Host: Small intestinal epithelial cell (EPEC) Large intestinal epithelial cell (EHEC); Translocation; Toxins; Pilus; LEE-encoded effectors; Disruption of microtuble network; non-LEE-encoded effectors; Prophage-carried effectors; Mitochondrial dysfunction
Notes on components:
- TUBB6: Original kegg element: gene;47;hsa:10381 hsa:10382 hsa:10383 hsa:203068 hsa:347688 hsa:347733 hsa:56604 hsa:7280 hsa:81027 hsa:84617
- KRT18: Original kegg element: gene;25;hsa:3875
- ARHGEF2: Original kegg element: gene;42;hsa:9181
- ARPC5: Original kegg element: gene;54;hsa:10092 hsa:10093 hsa:10094 hsa:10095 hsa:10109 hsa:10552 hsa:653888 hsa:81873
- TUBB8: Original kegg element: gene;47;hsa:10381 hsa:10382 hsa:10383 hsa:203068 hsa:347688 hsa:347733 hsa:56604 hsa:7280 hsa:81027 hsa:84617
- OCLN: Original kegg element: gene;30;hsa:100506658 hsa:4950
- TUBA8: Original kegg element: gene;15;hsa:10376 hsa:112714 hsa:113457 hsa:51807 hsa:7277 hsa:7278 hsa:7846 hsa:79861 hsa:84790
- EZR: Original kegg element: gene;31;hsa:7430
- ABL1: Original kegg element: gene;35;hsa:25 hsa:2534
- ITGB1: Original kegg element: gene;40;hsa:3688
- TUBB3: Original kegg element: gene;47;hsa:10381 hsa:10382 hsa:10383 hsa:203068 hsa:347688 hsa:347733 hsa:56604 hsa:7280 hsa:81027 hsa:84617
- WASL: Original kegg element: gene;37;hsa:7454 hsa:8976
- TUBB2B: Original kegg element: gene;47;hsa:10381 hsa:10382 hsa:10383 hsa:203068 hsa:347688 hsa:347733 hsa:56604 hsa:7280 hsa:81027 hsa:84617
- FYN: Original kegg element: gene;35;hsa:25 hsa:2534
- CDC42: Original kegg element: gene;32;hsa:998
- TUBB4B: Original kegg element: gene;47;hsa:10381 hsa:10382 hsa:10383 hsa:203068 hsa:347688 hsa:347733 hsa:56604 hsa:7280 hsa:81027 hsa:84617
- TUBA4A: Original kegg element: gene;15;hsa:10376 hsa:112714 hsa:113457 hsa:51807 hsa:7277 hsa:7278 hsa:7846 hsa:79861 hsa:84790
- TUBA3C: Original kegg element: gene;15;hsa:10376 hsa:112714 hsa:113457 hsa:51807 hsa:7277 hsa:7278 hsa:7846 hsa:79861 hsa:84790
- Regulation of actin cytoskeleton: Original kegg element: map;1;path:hsa04810
- TUBB4A: Original kegg element: gene;47;hsa:10381 hsa:10382 hsa:10383 hsa:203068 hsa:347688 hsa:347733 hsa:56604 hsa:7280 hsa:81027 hsa:84617
- TUBA1C: Original kegg element: gene;15;hsa:10376 hsa:112714 hsa:113457 hsa:51807 hsa:7277 hsa:7278 hsa:7846 hsa:79861 hsa:84790
- ACTG1: Original kegg element: gene;55;hsa:60 hsa:71
- TLR5: Original kegg element: gene;10;hsa:7100
- Flagellar assembly: Original kegg element: map;4;path:map02040
- TUBA3E: Original kegg element: gene;15;hsa:10376 hsa:112714 hsa:113457 hsa:51807 hsa:7277 hsa:7278 hsa:7846 hsa:79861 hsa:84790
- PRKCA: Original kegg element: gene;36;hsa:5578
- Adherens junction: Original kegg element: map;5;path:hsa04520
- TUBA1A: Original kegg element: gene;15;hsa:10376 hsa:112714 hsa:113457 hsa:51807 hsa:7277 hsa:7278 hsa:7846 hsa:79861 hsa:84790
- Apoptosis: Original kegg element: map;19;path:hsa04210
- YWHAZ: Original kegg element: gene;23;hsa:7534
- ACTB: Original kegg element: gene;55;hsa:60 hsa:71
- CLDN1: Original kegg element: gene;39;hsa:9076
- MD2 (LY96): Original kegg element: gene;3;hsa:23643
- CTTN: Original kegg element: gene;27;hsa:2017 hsa:3059
- actin-related protein 2/3 complex subunit 1B-like: Original kegg element: gene;54;hsa:10092 hsa:10093 hsa:10094 hsa:10095 hsa:10109 hsa:10552 hsa:653888 hsa:81873
- NCL (NUCLEOLIN): Original kegg element: gene;45;hsa:4691
- WAS: Original kegg element: gene;37;hsa:7454 hsa:8976
- Tight junction: Original kegg element: map;6;path:hsa04530
- TUBA3D: Original kegg element: gene;15;hsa:10376 hsa:112714 hsa:113457 hsa:51807 hsa:7277 hsa:7278 hsa:7846 hsa:79861 hsa:84790
- HCLS1: Original kegg element: gene;27;hsa:2017 hsa:3059
- Regulation of actin cytoskeleton: Original kegg element: map;20;path:hsa04810
- ROCK1: Original kegg element: gene;28;hsa:6093 hsa:9475
- Toll-like receptor signaling pathway: Original kegg element: map;7;path:hsa04620
- TUBA1B: Original kegg element: gene;15;hsa:10376 hsa:112714 hsa:113457 hsa:51807 hsa:7277 hsa:7278 hsa:7846 hsa:79861 hsa:84790
- ARPC1A: Original kegg element: gene;54;hsa:10092 hsa:10093 hsa:10094 hsa:10095 hsa:10109 hsa:10552 hsa:653888 hsa:81873
- ARPC4: Original kegg element: gene;54;hsa:10092 hsa:10093 hsa:10094 hsa:10095 hsa:10109 hsa:10552 hsa:653888 hsa:81873
- CTNNB1: Original kegg element: gene;26;hsa:1499
- ARPC3: Original kegg element: gene;54;hsa:10092 hsa:10093 hsa:10094 hsa:10095 hsa:10109 hsa:10552 hsa:653888 hsa:81873
- RHOA: Original kegg element: gene;44;hsa:387
- TUBAL3: Original kegg element: gene;15;hsa:10376 hsa:112714 hsa:113457 hsa:51807 hsa:7277 hsa:7278 hsa:7846 hsa:79861 hsa:84790
- ARPC5L: Original kegg element: gene;54;hsa:10092 hsa:10093 hsa:10094 hsa:10095 hsa:10109 hsa:10552 hsa:653888 hsa:81873
- ROCK2: Original kegg element: gene;28;hsa:6093 hsa:9475
- TUBB4Q: Original kegg element: gene;47;hsa:10381 hsa:10382 hsa:10383 hsa:203068 hsa:347688 hsa:347733 hsa:56604 hsa:7280 hsa:81027 hsa:84617
- TUBB1: Original kegg element: gene;47;hsa:10381 hsa:10382 hsa:10383 hsa:203068 hsa:347688 hsa:347733 hsa:56604 hsa:7280 hsa:81027 hsa:84617
- ARPC2: Original kegg element: gene;54;hsa:10092 hsa:10093 hsa:10094 hsa:10095 hsa:10109 hsa:10552 hsa:653888 hsa:81873
- CD14: Original kegg element: gene;2;hsa:929
- TUBB5: Original kegg element: gene;47;hsa:10381 hsa:10382 hsa:10383 hsa:203068 hsa:347688 hsa:347733 hsa:56604 hsa:7280 hsa:81027 hsa:84617
- E-CADHERIN (CDH1): Original kegg element: gene;17;hsa:999
- NCK1: Original kegg element: gene;41;hsa:4690 hsa:8440
- NCK2: Original kegg element: gene;41;hsa:4690 hsa:8440
- YWHAQ: Original kegg element: gene;18;hsa:10971
- TLR4: Original kegg element: gene;9;hsa:7099
- ARPC1B: Original kegg element: gene;54;hsa:10092 hsa:10093 hsa:10094 hsa:10095 hsa:10109 hsa:10552 hsa:653888 hsa:81873
- Type III protein secretion system: Original kegg element: map;4;path:map02040